Glycolysis in Fervidobacterium nodosum (strain ATCC 35602 / DSM 5306 / Rt17-B1)

Class: Carbohydrate degradation

Sub-pathway: pyruvate from D-glyceraldehyde 3-phosphate
Step 2 of 5: Phosphoglycerate kinase, gene pgk (Fnod_0739), UniProt A7HL11, EC 2.7.2.3
  (2R)-3-phosphoglycerate + ATP = (2R)-3-phospho-glyceroyl phosphate + ADP [RHEA:14801]
  Location: Cytoplasm
  Evidence for the pathway: by sequence model
Step 4 of 5: Enolase, gene eno (Fnod_1726), UniProt A7HNS8, EC 4.2.1.11
  (2R)-2-phosphoglycerate = phosphoenolpyruvate + H2O [RHEA:10164]
  Cofactors: Mg(2+)
  Location: Cytoplasm. Secreted. Cell surface
  Evidence for the pathway: by sequence model
